Organism: Streptococcus thermophilus (strain ATCC BAA-491 / LMD-9)

Member: Phosphate acyltransferase, gene plsX (STER_0047), UniProt Q03N03, EC 2.3.1.274
  a fatty acyl-[ACP] + phosphate = an acyl phosphate + holo-[ACP] [RHEA:42292]
  Location: Cytoplasm
  Evidence for the pathway: by sequence model
Member: Glycerol-3-phosphate acyltransferase, gene plsY (STER_0632), UniProt Q03LM3, EC 2.3.1.275
  an acyl phosphate + sn-glycerol 3-phosphate = a 1-acyl-sn-glycero-3-phosphate + phosphate [RHEA:34075]
  Location: Cell membrane; Multi-pass membrane protein
  Function: Catalyzes the transfer of an acyl group from acyl-phosphate (acyl-PO(4)) to glycerol-3-phosphate (G3P) to form lysophosphatidic acid (LPA). This enzyme utilizes acyl-phosphate as fatty acyl donor, but not acyl-CoA or acyl-ACP.
  Evidence for the pathway: by sequence model

Pathway: phospholipid metabolism (lipid metabolism) in Streptococcus thermophilus (strain ATCC BAA-491 / LMD-9).
